purine nucleotides degradation I (plants) (MetaCyc pathway)

18 reactions in ModelSEED biochemistry, ordered through shared intermediates.

1. H2O + AMP + H+ => NH3 + IMP
  AMP aminohydrolase, rxn00130; EC 3.5.4.17, 3.5.4.6; dG'0 -6.6 +/- 0.5 kcal/mol (eQuilibrator)
2. H2O + IMP <=> Phosphate + Inosine
  Inosine 5'-monophosphate phosphohydrolase, rxn00831; EC 3.1.3.5, 3.1.3.99; dG'0 -3.0 +/- 0.0 kcal/mol (openTECR)
3. H2O + Inosine <=> D-Ribose + HYXN
  Inosine ribohydrolase, rxn01299; EC 3.2.2.1, 3.2.2.2, 3.2.2.8; dG'0 -2.9 +/- 0.0 kcal/mol (openTECR)
4. H2O + NAD + HYXN <=> NADH + H+ + XAN
  hypoxanthine:NAD+ oxidoreductase, rxn01297; EC 1.17.1.4
5. H2O + NAD + XAN <=> NADH + H+ + Urate
  xanthine:NAD+ oxidoreductase, rxn01522; EC 1.1.1.204, 1.17.1.4
6. H2O + GMP <=> Phosphate + Guanosine
  Guanosine 5'-monophosphate phosphohydrolase, rxn00913; EC 3.1.3.5
7. H2O + Guanosine <=> D-Ribose + Guanine
  Guanosine ribohydrolase, rxn01226; EC 3.2.2.1, 3.2.2.8; dG'0 -1.0 +/- 0.7 kcal/mol (eQuilibrator)
8. H2O + H+ + Guanine <=> NH3 + XAN
  Guanine aminohydrolase, rxn01225; EC 3.5.4.3
9. H2O + Xanthosine <=> D-Ribose + XAN
  Xanthosine ribohydrolase, rxn01545; EC 3.2.2.1, 3.2.2.8
10. H2O + Xanthosine <=> XAN + RIBOSE
  RXN0-363.c, rxn26066; EC 3.2.2.1
11. H2O + NAD + IMP <=> NADH + H+ + XMP
  IMP:NAD+ oxidoreductase, rxn00834; EC 1.1.1.205
12. H2O + XMP <=> Phosphate + Xanthosine
  Xanthosine 5'-phosphate phosphohydrolase, rxn01961; EC 3.1.3.5; dG'0 -3.4 +/- 0.6 kcal/mol (eQuilibrator)
13. H2O + Xanthosine => XAN + beta-D-Ribofuranose
  Xanthosine ribohydrolase, rxn15307; EC 3.2.2.1
14. H2O + H+ + Guanosine => NH3 + Xanthosine
  Guanosine aminohydrolase, rxn01547; EC 3.5.4.15
15. H2O + Guanosine => Guanine + beta-D-Ribofuranose
  Guanosine ribohydrolase, rxn15229; EC 3.2.2.1; dG'0 -3.4 +/- 0.7 kcal/mol (eQuilibrator)
16. H2O + Inosine => HYXN + beta-D-Ribofuranose
  Inosine ribohydrolase, rxn15248; EC 3.2.2.1, 3.2.2.2; dG'0 -2.9 +/- 0.0 kcal/mol (openTECR)
17. H2O + Inosine => HYXN + RIBOSE
  inosine ribohydrolase, rxn19932; EC 3.2.2.2; dG'0 -3.6 +/- 0.5 kcal/mol (eQuilibrator)
18. H2O + Guanosine => Guanine + RIBOSE
  guanosine hydrolase, rxn26067; EC 3.2.2.1; dG'0 -2.9 +/- 0.7 kcal/mol (eQuilibrator)

Classes: Urate Degradation; Purine Nucleotide Degradation; Nucleoside and Nucleotide Degradation; Aromatic Compound Degradation; Degradation/Utilization/Assimilation

Contained in: superpathway of purines degradation in plants

Contains: adenosine nucleotides degradation I; guanosine nucleotides degradation I; guanosine nucleotides degradation II; superpathway of guanosine nucleotides degradation (plants)